Pathway: tricarboxylic acid cycle
Organism: Chondrus crispus (Carrageen Irish moss) (Polymorpha crispa)

Class: Carbohydrate metabolism

Member: Succinate dehydrogenase cytochrome b560 subunit, gene SDH3, UniProt P48934
  Cofactors: heme
  Location: Mitochondrion inner membrane; Multi-pass membrane protein
  Function: Membrane-anchoring subunit of succinate dehydrogenase (SDH) that is involved in complex II of the mitochondrial electron transport chain and is responsible for transferring electrons from succinate to ubiquinone (coenzyme Q).
Member: Succinate dehydrogenase membrane anchor subunit, gene SDH4, UniProt P54323
  Cofactors: heme
  Location: Mitochondrion inner membrane; Multi-pass membrane protein
  Function: Membrane-anchoring subunit of succinate dehydrogenase (SDH).

Sub-pathway: fumarate from succinate (eukaryal route)
Step 1 of 1: Succinate dehydrogenase [ubiquinone] iron-sulfur subunit, gene SDH2, UniProt P48932, EC 1.3.5.1
  a quinone + succinate = fumarate + a quinol [RHEA:40523]
  Cofactors: [2Fe-2S] cluster, [3Fe-4S] cluster, [4Fe-4S] cluster
  Location: Mitochondrion inner membrane; Peripheral membrane protein; Matrix side
  Function: Iron-sulfur protein (IP) subunit of succinate dehydrogenase (SDH) that is involved in complex II of the mitochondrial electron transport chain and is responsible for transferring electrons from succinate to ubiquinone (coenzyme Q).
